Organism: Homo sapiens

Regulation collected from pathway and interaction resources:
1. AR (Androgen receptor) regulates transcription of [this gene product] [HTRIdb; PMID 20610535]
2. E2F4 (Transcription factor E2F4) regulates transcription of [this gene product] [HTRIdb; PMID 17531812]
3. FOXP3 (Forkhead box protein P3) regulates transcription of [this gene product] [HTRIdb; PMID 20554955]

Intercellular roles and location: intracellular

Target: C20orf96
Identifier: Q9NUD7
Protein name: Uncharacterized protein C20orf96